Sodium tetradecyl sulfate (INN)
KEGG drug D06882
Also called: Sotradecol (TN)

## Properties
  Formula: C14H29O4S. Na
  Exact mass: 316.1684
  Mol weight: 316.43

## Efficacy
  Antivaricose, Sclerosing agent (varicosed vein)

## Classification
  Anatomical Therapeutic Chemical (ATC) classification > C CARDIOVASCULAR SYSTEM > C05 VASOPROTECTIVES > C05B ANTIVARICOSE THERAPY > C05BB Sclerosing agents for local injection > C05BB04 Sodium tetradecyl sulfate

## Comment
  Treatment of small uncomplicated varicose veins
  ATC code: C05BB04
  Product: D06882<US>

## Cross-references
  CAS: 139-88-8
  PubChem: 49661782
  ChEBI: 75273
  LigandBox: D06882
  NIKKAJI: J184.420B
